EC 4.4.1.5: lactoylglutathione lyase (BRENDA) (part 2 of 9)
Reaction: (R)-S-lactoylglutathione = glutathione + 2-oxopropanal
Ki in Homo sapiens: 0.00001 mM for S-(N-p-iodophenyl-N-hydroxycarbamoyl)glutathione [Creighton 2001]; 0.00028 mM for S-benzylglutathione [Creighton 2001]; 0.000014 mM for S-(N-hydroxy-N-p-bromophenylcarbamoyl)glutathione [Cameron 1999]; 0.00008 mM for S-p-bromobenzylglutathione [Cameron 1999]; 0.00003 mM for S-(N-hydroxy-N-bromophenylcarbamoyl)gluthatione [Akoachere 2005]; 0.00005 mM for S-(N-hydroxy-N-chlorophenylcarbamoyl)gluthatione [Akoachere 2005]; 0.000128 mM for S-4-bromobenzylglutathione [Ariza 2006]; 0.0126 mM for S-4-bromobenzylglutathionylspermidine [Ariza 2006]; 0.645 mM for S-2,4-dinitrophenylglutathione [Ariza 2006]; 0.915 mM for S-2,4-dinitrophenylglutathionylspermidine [Ariza 2006]; 0.0051 mM for curcumin (in the presence of increasing amounts of inhibitor at different concentrations of the substrates methylglyoxal and glutathione, Dixon plot analysis, competitive inhibition, pH 7.0, 30°C) [Santel 2008]; 0.013 mM for myricetin (in the presence of increasing amounts of inhibitor at different concentrations of the substrates methylglyoxal and glutathione, Dixon plot analysis, significantly lower inhibition than that with curcumin, competitive inhibition, pH 7.0, 30°C) [Santel 2008]; 0.021 mM for kaempferol (in the presence of increasing amounts of inhibitor at different concentrations of the substrates methylglyoxal and glutathione, Dixon plot analysis, significantly lower inhibition than that with curcumin, competitive inhibition, pH 7.0, 30°C) [Santel 2008]; 0.023 mM for quercetin (in the presence of increasing amounts of inhibitor at different concentrations of the substrates methylglyoxal and glutathione, Dixon plot analysis, significantly lower inhibition than that with curcumin, competitive inhibition, pH 7.0, 30°C) [Santel 2008]; 0.035 mM for luteolin (in the presence of increasing amounts of inhibitor at different concentrations of the substrates methylglyoxal and glutathione, Dixon plot analysis, significantly lower inhibition than that with curcumin, competitive inhibition, pH 7.0, 30°C) [Santel 2008]; 0.14 mM for rutin (in the presence of increasing amounts of inhibitor at different concentrations of the substrates methylglyoxal and glutathione, Dixon plot analysis, significantly lower inhibition than that with curcumin, competitive inhibition, pH 7.0, 30°C) [Santel 2008]; 0.0103 mM for bisdemethoxycurcumin [Liu 2010]; 0.0182 mM for curcumin [Liu 2010]; 0.0244 mM for indomethacin [Liu 2010]; 0.000000123 mM for NH2-gamma-Glu[-Dab(N-(4-bromobenzoyl)-N'-hydroxyl)-Gly-OH]-OH [More 2009]
Ki in Homo sapiens: 0.00000166 mM for NH2-gamma-Glu[-D-Glu(CON(OH)-4-bromophenyl)-Gly-OH]-OH [More 2009]; 0.00000617 mM for NH2-gamma-Glu[-Glu(CON(OH)-4-bromophenyl)-Gly-OH]-OH [More 2009]; 0.0000326 mM for NH2-gamma-Gla[-Glu(CON(OH)-4-bromophenyl)Gly-OH]-OH [More 2009]; 0.00115 mM for zinc (2S)-2-amino-3-([(3R)-3-([[(4-bromophenyl)(hydroxy)carbamoyl]sulfanyl]methyl)-4-[(carboxylatomethyl)amino]-4-oxobutanoyl]amino)propanoate (0.05 M phosphate buffer pH 6.6, 30°C) [More 2009]; 0.00219 mM for zinc (2S)-2-amino-3-[([(2R)-3-[[(4-bromophenyl)(hydroxy)carbamoyl]sulfanyl]-1-[(carboxylatomethyl)amino]-1-oxopropan-2-yl]carbamoyl)amino]propanoate (0.05 M phosphate buffer pH 6.6, 30°C) [More 2009]; 0.00628 mM for (S)-4-bromobenzyl glutathione [More 2009]; 0.0128 mM for (2S)-2-amino-3-[([(2R)-3-[(4-bromobenzyl)sulfanyl]-1-[(carboxymethyl)amino]-1-oxopropan-2-yl]carbamoyl)amino]propanoic acid (0.05 M phosphate buffer pH 6.6, 30°C) [More 2009]; 0.0244 mM for indomethacin (pH 7.1, 30°C) [Liu 2011]; 0.335 mM for Zomepirac (pH 7.1, 30°C) [Liu 2011]; 0.383 mM for fenoprofen (pH 7.1, 30°C) [Liu 2011]; 0.843 mM for Ketoprofen (pH 7.1, 30°C) [Liu 2011]; 0.0026 mM for (1E,6E)-4-(3-fluorobenzylidene)-1,7-bis(4-hydroxy-3-methoxyphenyl)hepta-1,6-diene-3,5-dione (pH 7.1, 30°C) [Yuan 2011]; 0.0032 mM for (1E,6E)-4-(4-fluorobenzylidene)-1,7-bis(4-hydroxy-3-methoxyphenyl)hepta-1,6-diene-3,5-dione (pH 7.1, 30°C) [Yuan 2011]; 0.0036 mM for 4-[(4E)-5-(3,4-dimethoxyphenyl)-2-[(2E)-3-(3,4-dimethoxyphenyl)prop-2-enoyl]-3-oxopenta-1,4-dien-1-yl]benzene-1,2-dicarbaldehyde (pH 7.1, 30°C) [Yuan 2011]; 0.0036 mM for (1E,4Z,6E)-4-(4-hydroxy-3-methoxybenzylidene)-1-(3-hydroxy-4-methoxyphenyl)-7-(4-hydroxy-3-methoxyphenyl)hepta-1,6-diene-3,5-dione (pH 7.1, 30°C) [Yuan 2011]; 0.0046 mM for (1E,6E)-4-(3,4-dimethoxybenzylidene)-1,7-bis(4-hydroxy-3-methoxyphenyl)hepta-1,6-diene-3,5-dione (pH 7.1, 30°C) [Yuan 2011]
IC50 in Homo sapiens: 0.00006 mM for S-(N-hydroxy-N-bromophenylcarbamoyl)gluthatione (IC50 0.06 microM) [Akoachere 2005]; 0.00009 mM for S-(N-hydroxy-N-chlorophenylcarbamoyl)gluthatione (IC50 0.09 microM) [Akoachere 2005]; 0.0025 mM for S-(N-hydroxy-N-phenylcarbamoyl)gluthatione (IC50 2.5 microM) [Akoachere 2005]; 0.00056 mM for myricetin (indicate that the hydroxy groups at the B ring of flavonoids contribute to the human GLO I inhibitory activity of the flavonoid compounds at 25°C, pH 7.0) [Takasawa 2008]; 0.0032 mM for quercetin (indicate that the hydroxy groups at the B ring of flavonoids contribute to the human GLO I inhibitory activity of the flavonoid compounds at 25°C, pH 7.0) [Takasawa 2008]; 0.007 mM for luteolin (indicate that the hydroxy groups at the B ring of flavonoids contribute to the human GLO I inhibitory activity of the flavonoid compounds at 25°C, pH 7.0) [Takasawa 2008]; 0.011 mM for baicalein (indicate that the hydroxy groups at the B ring of flavonoids contribute to the human GLO I inhibitory activity of the flavonoid compounds at 25°C, pH 7.0) [Takasawa 2008]; 0.0206 mM for kaempferol (indicate that the hydroxy groups at the B ring of flavonoids contribute to the human GLO I inhibitory activity of the flavonoid compounds at 25°C, pH 7.0) [Takasawa 2008]; 0.023 mM for S-p-bromobenzylglutathione (calculated, effectively inhibits rhGLO I at 25°C, pH 7.0) [Takasawa 2008]; 0.00056 mM for myricetin (pH 7.0, 25°C) [Takasawa 2011]; 0.002 mM for (3Z)-3-(1,3-benzothiazol-2-yl)-4-(4-methoxyphenyl)but-3-enoic acid (pH 7.0, 25°C) [Takasawa 2011]; 0.0332 mM for S-4-bromobenzylglutathione (pH 7.0, 25°C) [Takasawa 2011]; 0.0546 mM for 2-([(4-methoxyphenyl)carbonyl]amino)-1-benzothiophene-3-carboxylic acid (pH 7.0, 25°C) [Takasawa 2011]; 0.0932 mM for 2-([(4-methoxyphenyl)carbonyl]amino)benzoic acid (pH 7.0, 25°C) [Takasawa 2011]; 0.000011 mM for 1-hydroxy-6-[1-(3-methoxypropyl)-1H-pyrrolo[2,3-b]pyridin-5-yl]-4-phenylpyridin-2(1H)-one (pH and temperature not specified in the publication) [Chiba 2012]; 0.000014 mM for 1-hydroxy-6-[1-(2-methoxyethyl)-1H-pyrrolo[2,3-b]pyridin-5-yl]-4-phenylpyridin-2(1H)-one (pH and temperature not specified in the publication) [Chiba 2012]; 0.00004 mM for 3-[[5-(1-hydroxy-6-oxo-4-phenyl-1,6-dihydropyridin-2-yl)-1H-pyrrolo[2,3-b]pyridin-1-yl]methyl]benzamide (pH and temperature not specified in the publication) [Chiba 2012]; 0.00025 mM for 1-hydroxy-6-(1H-indol-5-yl)-4-phenylpyridin-2(1H)-one (pH and temperature not specified in the publication) [Chiba 2012]
IC50 in Homo sapiens: 0.00026 mM for 1-hydroxy-6-[1-(2-methoxyethyl)-1H-indol-5-yl]-4-phenylpyridin-2(1H)-one (pH and temperature not specified in the publication) [Chiba 2012]; 0.00028 mM for 1-hydroxy-4-phenyl-6-(1H-pyrrolo[2,3-b]pyridin-5-yl)pyridin-2(1H)-one (pH and temperature not specified in the publication) [Chiba 2012]; 0.0003 mM for 6-(1-butyl-1H-pyrrolo[2,3-b]pyridin-5-yl)-1-hydroxy-4-phenylpyridin-2(1H)-one (pH and temperature not specified in the publication) [Chiba 2012]; 0.0003 mM for 1-hydroxy-6-[1-(3-methoxypropyl)-1H-indol-5-yl]-4-phenylpyridin-2(1H)-one (pH and temperature not specified in the publication) [Chiba 2012]; 0.00048 mM for 3-[[5-(1-hydroxy-6-oxo-4-phenyl-1,6-dihydropyridin-2-yl)-1H-indol-1-yl]methyl]benzamide (pH and temperature not specified in the publication) [Chiba 2012]; 0.00051 mM for 1-hydroxy-6-(1-pentyl-1H-pyrrolo[2,3-b]pyridin-5-yl)-4-phenylpyridin-2(1H)-one (pH and temperature not specified in the publication) [Chiba 2012]; 0.00119 mM for 1-hydroxy-4,6-diphenylpyridin-2(1H)-one (pH and temperature not specified in the publication) [Chiba 2012]; 0.00152 mM for 1-hydroxy-6-phenyl-4-(thiophen-3-yl)pyridin-2(1H)-one (pH and temperature not specified in the publication) [Chiba 2012]; 0.00813 mM for 1-hydroxy-6-phenyl-4-[4-(trifluoromethyl)phenyl]pyridin-2(1H)-one (pH and temperature not specified in the publication) [Chiba 2012]; 0.00828 mM for 1'-hydroxy-6'-phenyl-3,4'-bipyridin-2'(1'H)-one (pH and temperature not specified in the publication) [Chiba 2012]; 0.0084 mM for 4-(biphenyl-4-yl)-1-hydroxy-6-phenylpyridin-2(1H)-one (pH and temperature not specified in the publication) [Chiba 2012]; 0.01 mM for 4-(but-1-yn-1-yl)-1-hydroxy-6-phenylpyridin-2(1H)-one (pH and temperature not specified in the publication) [Chiba 2012]; 0.01 mM for 4-butyl-1-hydroxy-6-phenylpyridin-2(1H)-one (pH and temperature not specified in the publication) [Chiba 2012]; 0.021 mM for S-(p-bromobenzyl)glutathione (pH and temperature not specified in the publication) [Chiba 2012]
KM in Homo sapiens: 0.04 mM for Phenylglyoxal [Mannervik 1982, Marmstal 1979a]; 0.13 mM for methylglyoxal [Mannervik 1982, Marmstal 1979a, Aronsson 1979]; 0.192 mM for glutathione-methylglyoxal hemithioacetal [Allen 1993b]; 0.09 mM for (R)-S-lactoylglutathione (30°C, pH 7.0) [Akoachere 2005]; 0.042 mM for glutathione ethyl ester [Ariza 2006]; 0.049 mM for glutathione [Ariza 2006]; 0.053 mM for glutathione isopropyl ester [Ariza 2006]; 0.13 mM for trypanothione [Ariza 2006]; 0.148 mM for N-[3-[(4-aminobutyl)amino]propyl]-L-gamma-glutamyl-L-cysteinylglycine [Ariza 2006]; 0.182 mM for methylglyoxal (recombinant enzyme, pH 7.3, 25°C) [Holewinski 2014]
kcat in Homo sapiens: 1070 s-1 for Phenylglyoxal [Mannervik 1982, Marmstal 1979a]; 1130 s-1 for methylglyoxal [Mannervik 1982, Marmstal 1979a]; 1820 s-1 for glutathione-methylglyoxal hemithioacetal [Allen 1993b]; 83 s-1 for N-[3-[(4-aminobutyl)amino]propyl]-L-gamma-glutamyl-L-cysteinylglycine [Ariza 2006]; 104 s-1 for trypanothione [Ariza 2006]; 164 s-1 for glutathione ethyl ester [Ariza 2006]; 222 s-1 for glutathione isopropyl ester [Ariza 2006]; 1360 s-1 for glutathione [Ariza 2006]; 1088 s-1 for methylglyoxal (recombinant enzyme, pH 7.3, 25°C) [Holewinski 2014]
kcat/KM in Homo sapiens: 0.006 mM-1 s-1 for methylglyoxal (recombinant enzyme, pH 7.3, 25°C) [Holewinski 2014]
Specific activity in Homo sapiens: 1150 µmol/min/mg [Mannervik 1982]; 1019 µmol/min/mg [Aronsson 1979]; 1830 µmol/min/mg [Allen 1993b]; 8fold higher activity than in non-cancerous cells [Davidson 2002]; 110 µmol/min/mg (30°C, pH 7.0) [Akoachere 2005]; overexpression of Glo1 in human microvascular endothelial cells results in a 4fold increase in glyoxalase 1 activity [Ahmed 2008]; 0.4 µmol/min/mg (breast cancer cell MDA-MD-231 cell, pH 7.0, 30°C) [Santel 2008]; 0.9 µmol/min/mg (brain astrocytoma 1321N1 cell, pH 7.0, 30°C) [Santel 2008]; 1.17 µmol/min/mg (breast cancer cell JIMT-1 cell, pH 7.0, 30°C) [Santel 2008]; 1.4 µmol/min/mg (prostate cancer cell PC-3 cell, pH 7.0, 30°C) [Santel 2008]; 1580 µmol/min/mg (purified recombinant enzyme, pH 7.3, 25°C) [Holewinski 2014]
Function in Homo sapiens: physiological function (glyoxalase I has renoprotective effects in renal hypoxia such as ischemia/reperfusion injury via a reduction in cytotoxic methylglyoxal level in tubular cell) [Inagi 2010]; physiological function (Gly-I plays a key role in cellular detoxification) [Louie 2010]; metabolism (rate-limiting enzyme in the glyoxalase system) [Hanssen 2014]; physiological function (methylglyoxal is a key player in vascular dysfunction, particularly due to its capacity to induce the formation of oxidative stress, cell death andendothelial dysfunction, glyoxylase I is the rate-limiting enzyme in the glyoxalase system for detoxifcation of methylglyoxal, accumulation of methylglyoxal and methylglyoxal-derived advanced glycation end-products may be a major contributing factor to atherosclerotic plaque rupture. Intracellular accumulation of methylglyoxal in endothelial cells causes dysfunction as indicated by expression of adhesion molecules such as vascular cell adhesion molecule 1 expression, which can be prevented by Glo1 overexpression) [Hanssen 2014]; metabolism (the conversion of methylglyoxal into lactic acid depends on the isomerase Glo1 (glyoxalase I), the thioesterase Glo2 (glyoxalase II) and reduced glutathione (GSH) as a coenzyme, together they compose the glyoxalase system) [Deponte 2014]; malfunction (increased methylglyoxal levels, resulting from decreased enzyme activity, induce apoptosis in fully differentiated podocytes, as well as in endothelial cells and macrophages in hypoxic regions of atherosclerotic arteries) [Wortmann 2014]; metabolism (the glyoxalase system is composed of glyoxalase I, glyoxalase II, and glutathione as cofactor) [Wortmann 2014]; physiological function (the enzyme is part of the glyoxylate system, whose function is to detoxify reactive metabolites, which mainly accumulate during hyperglycaemic metabolism, major substrate is methylglyoxal. The mean glyoxalase I activity of atherosclerotic tissue from aortic and coronary artery samples is significantly reduced compared with healthy tissue derived from the same vessel, indicating a role for glyoxalase I in atherogenesis, the enzyme plays a role in inflammatory response, hypertension, and diabetic microvascular complications, overview) [Wortmann 2014]; metabolism (glyoxalase I is the first enzyme of the methylglyoxal detoxification pathway) [Holewinski 2014]; physiological function (the glyoxalase pathway is responsible for conversion of cytotoxic methylglyoxal to D-lactate. Methylglyoxal toxicity arises from its ability to form advanced glycation end products on proteins, lipids and DNA) [Holewinski 2014]
Expression in Homo sapiens: down-regulated (in the human lens, GLOI activity and immunoreactivity both decrease with age) [Mailankot 2009]; up-regulated (Gly-I activity in N-acetylcysteine-exposed cells is 40% higher than that in control cells) [Louie 2010]; up-regulated (compared with the respective parental cells, hypoxia adapted-Bcr-Abl+ cells have higher levels of protein and higher enzyme activity of glyoxalase-I. High Glo-I expression is sustained in hypoxia adapted-chronic myeloid leukemia cells after 6 months in normoxia) [Takeuchi 2010]; down-regulated (troglitazone downregulates GLO-1 expression) [Davies 2009]; down-regulated (troglitazone treatment (0.025-0.1 mM) reduces glyoxalase I protein expression in glioma) [Helgager 2010]; up-regulated (glyoxylase I expression is upregulated up to 10fold at the mRNA and protein level in metastatic melanoma tissue) [Bair 2010]; down-regulated (activation of receptor for advanced glycation endproducts by S100A12 protein decreases the expression of glyoxalase 1) [Thornalley 2009]; down-regulated (the promoter of Glo1 harbours an nuclear factor kappaB-responsive element, indicating a link between inflammation and reduced Glo1 expression) [Hanssen 2014]
Localisation in Homo sapiens: cytosol [Sukdeo 2008, Santel 2008, Birkenmeier 2010, Wortmann 2014]; cytoplasm [Mailankot 2009]
Source tissue in Homo sapiens: adipose tissue [vander Jagt 1989]; adrenal gland [vander Jagt 1989]; aorta [vander Jagt 1989, Wortmann 2014]; brain [vander Jagt 1989]; diaphragm [vander Jagt 1989]; erythrocyte [vander Jagt 1989, Mannervik 1982, Aronsson 1979, Allen 1993b, Santel 2008, Birkenmeier 2010]; heart [vander Jagt 1989]; kidney [vander Jagt 1989, Antognelli 2006]; liver [vander Jagt 1989]; lung [vander Jagt 1989]; pancreas [vander Jagt 1989]; small intestine [vander Jagt 1989]; spleen [vander Jagt 1989]; colonic carcinoma cell [Ranganathan 1993]; HT-1080 cell [Kim 1995]; kidney tumor cell (transcription level and glyoxalase I activity are higher in pathological tissues than in normal ones) [Antognelli 2006]; renal carcinoma cell, clear cell adenocarcinoma, 9fold increase in the transcription levels of glyoxalase I compared with pair-matched noncancerous tissues [Antognelli 2006]; HRP cell [Miller 2006]; pericyte [Miller 2006]; retina [Miller 2006]; brain (Brodmann area 22, glyoxalase I levels are diminished in old aged brains but elevated in Alzheimers disease brains, Brodmann area 28, elevated amounts of advanced glycation end staining and decreased levels of glyoxalase I with advancing stage of Alzheimers disease) [Kuhla 2007]; cerebral cortex [Kuhla 2007]; neuron [Kuhla 2007]; HPMC cell [Korybalska 2006]; HMEC-1 cell (human dermal microvascular endothelial cell) [Ahmed 2008]; HL-60 cell [Takasawa 2008]; HEK-293 cell [de Hemptinne 2009]; 1321-N1 cell (1321N1 cell) [Santel 2008]; 1321-N1 cell (brain astrocytoma cell) [Santel 2008]; breast cancer cell (MDA-MD-231 cell, JIMT-1 cell) [Santel 2008]; JIMT-1 cell (breast cancer cell) [Santel 2008]; MDA-MB-231 cell (breast cancer cell) [Santel 2008]; PC-3 cell (prostate cancer cell) [Santel 2008]; prostate cancer cell (PC-3) [Santel 2008]; HLE-B3 cell [Mailankot 2009]; lens (GLOI is mainly localized in the anterior epithelium but the enzyme is diffusely present in outer cortical and nuclear regions of the human lens) [Mailankot 2009]; LLC-PK cell [Louie 2010]; renal proximal tubule [Louie 2010]; leukemic stem cell (Bcr-Abl+ leukemic stem cell) [Takeuchi 2010]; K-562 cell [Davies 2009]; MCF-7 cell [Davies 2009]; A-172 cell [Helgager 2010]; glioma cell [Helgager 2010]; U-251 cell [Helgager 2010]; U-373MG cell [Helgager 2010]; U-87MG cell [Helgager 2010]; A-375 cell [Bair 2010]; G-361 cell [Bair 2010]; melanoma cell [Bair 2010]; blood [Karg 2009]; A-549 cell [Thornalley 2010]; MG-63 cell [Thornalley 2010]; NCI-H460 cell [Thornalley 2010]
Source tissue in Homo sapiens: NCI-H522 cell [Thornalley 2010]; UAMS-32 cell [Yuan 2011]; blood vessel (the enzyme is absent from the necrotic core of atherosclerotic plaques) [Hanssen 2014]; endothelial cell [Hanssen 2014, Wortmann 2014]; lymphocyte [Wortmann 2014]; macrophage [Wortmann 2014]; podocyte [Wortmann 2014]; pulmonary artery (carotid sample derived from thromboendarterectomy) [Wortmann 2014]; smooth muscle cell (medial, high expression level) [Wortmann 2014]
Post-translational modification in Homo sapiens: NO-mediated modification can suppress NF-kappaB-dependent reporter gene expression, less powerful in suppression than phosphorylation of GLO1 [de Hemptinne 2009]; phosphoprotein (phosphorylated by calcium, calmodulin-dependent protein kinase II at Thr106 revealed by site-directed mutagenesis of several serine and threonine residues. Mutagenesis of Thr106 to Ala completely abolishes the phosphorylation. GLO1 is only phosphorylated when it is co-expressed with the catalytic subunit of calcium, calmodulin-dependent protein kinase II but no phosphorylation is observed when GLO1 is co-expressed with protein kinase A. Phosphorylation can suppress NF-kappaB-dependent reporter gene expression, more powerful in suppression than NO-mediated modification of GLO1. Tumor necrosis factor induces phosphorylation of GLO1 on Thr106) [de Hemptinne 2009]; glutathionylation (glutathionylation strongly inhibits Glo1 activity in vitro) [Birkenmeier 2010]; phosphoprotein (the enzyme is susceptible to post-translational modifications, in particular phosphorylation in response to TNFalpha, a key mediator of inflammation) [Hanssen 2014]; side-chain modification (posttranslational modification of Glo1 by oxidized glutathione (GSSG) and nitrosylation strongly inhibits Glo1 activity) [Hanssen 2014]
Variants in Homo sapiens: E172Q (100000fold lower activity than wild-type) [Creighton 2001]; E99Q (10000fold lower activity than wild-type) [Creighton 2001]; E99Q/Q33E (100fold lower activity than wild-type) [Creighton 2001]; S44A (co-expressed with calcium, calmodulin-dependent protein kinase II, extensively phosphorylated, Western blot analysis) [de Hemptinne 2009]; S68A (co-expressed with calcium, calmodulin-dependent protein kinase II, extensively phosphorylated, Western blot analysis) [de Hemptinne 2009]; S93A (co-expressed with calcium, calmodulin-dependent protein kinase II, extensively phosphorylated, Western blot analysis) [de Hemptinne 2009]; T101A (co-expressed with calcium, calmodulin-dependent protein kinase II, extensively phosphorylated, Western blot analysis) [de Hemptinne 2009]; T106A (co-expressed with calcium, calmodulin-dependent protein kinase II, phosphorylation of GLO1 is completely abolished) [de Hemptinne 2009]; T97A (co-expressed with calcium, calmodulin-dependent protein kinase II, extensively phosphorylated, Western blot analysis) [de Hemptinne 2009]; A111E (the mutation is associated with an increased risk of this neoplasia in breast cancer) [Antognelli 2009]; E111A (the mutation is associated with estrogen-negative breast cancer) [Germanova 2009]
Subunits in Homo sapiens: dimer (2 * 26000) [Aronsson 1979]; x * 20774, calculation from nucleotide sequence [Ranganathan 1993]; dimer (2 * 23000, SDS-PAGE) [Allen 1993b]; dimer [Sukdeo 2008]; homodimer (homodimeric enzyme with two structurally identical active sites) [Deponte 2014]; homodimer [Honek 2014]; homodimer (2 * 20647, sequence calculation, 2 * 21000, recombinant enzyme, SDS-PAGE) [Holewinski 2014]
Molecular weight in Homo sapiens: 46000 Da [Mannervik 1982]; 26000 Da (2 * 26000) [Aronsson 1979]; 51000 Da [Aronsson 1979]; 20774 Da (x * 20774, calculation from nucleotide sequence) [Ranganathan 1993]; 23000 Da (2 * 23000, SDS-PAGE) [Allen 1993b]; 23000 Da (SDS-PAGE) [Helgager 2010]; 20647 Da (2 * 20647, sequence calculation, 2 * 21000, recombinant enzyme, SDS-PAGE) [Holewinski 2014]; 21000 Da (2 * 20647, sequence calculation, 2 * 21000, recombinant enzyme, SDS-PAGE) [Holewinski 2014]; 42000 Da (reombinant enzyme, native PAGE) [Holewinski 2014]
pH optimum in Homo sapiens: 6.5-7.5 [Aronsson 1979]; 7.5 (assay at) [Takasawa 2008]; 7 (assay at) [Santel 2008]; 7.3-7.4 (assay at) [Holewinski 2014]
Temperature optimum in Homo sapiens: 25 °C (assay at) [Takasawa 2008, Holewinski 2014]; 30 °C (assay at) [Santel 2008]
Storage in Homo sapiens: -20°C, stable for several weeks [Aronsson 1979]
Crystal structure in Homo sapiens: recombinant enzyme in complex with S-benzyl-glutathione [Cameron 1997]; crystal structure of glyoxalase I complexed with S-benzylglutathione and S-(N-p-iodophenyl-N-hydroxycarbamoyl)glutathione [Creighton 2001]; crystal sructure of glyoxalase I in complex with S-(N-hydroxy-N-p-bromophenylcarbamoyl)glutathione and S-p-nitrobenzyloxycarbonylglutathione at 2.0 and 1.72 A, respectively [Cameron 1999]; molecular docking of all inhibitors tested into crystal structure, PDB entry 1QIN. In the binding model of the three-ring curcumin derivatives, two rings lay in the opening of the active site, the third is buried into hydrophobic pocket site. 6 ns molecular dynamics simulations of compound (1E,6E)-4-(3,4-dimethoxybenzylidene)-1,7-bis(4-hydroxy-3-methoxyphenyl)hepta-1,6-diene-3,5-dione show two important hydrogen bonds: one is between hydroxyl oxygen atom of compound (1E,6E)-4-(3,4-dimethoxybenzylidene)-1,7-bis(4-hydroxy-3-methoxyphenyl)hepta-1,6-diene-3,5-dione and the nitrogen atom in residue Arg37, and one between the hydroxyl oxygen of the compound inside the hydrophobic pocket and the carbonyl oxygen of residue Met179. The original hydrogen bond disappears but a new and stable one is formed. The average distance from Zn2+ to outer carbonyl oxygen of compound (1E,6E)-4-(3,4-dimethoxybenzylidene)-1,7-bis(4-hydroxy-3-methoxyphenyl)hepta-1,6-diene-3,5-dione is about 2.095 A during 6 ns simulation. Pi-pi stacking interaction is observed between a phenyl ring of the ligand and residue Phe67 [Yuan 2011]; X-ray structure of the homodimeric humanGlo1 in the presence of the bound inhibitor S-benzylglutathione [Honek 2014]
Cloning in Homo sapiens: expression in Escherichia coli [Kim 1995, Akoachere 2005, Yuan 2011]; into vector pCMS-EGFP, overexpression in HRP cells [Miller 2006]; overexpression of Glo1 in endothelial cells to investigate the effect on hyperglycemia-induced impairment of angiogenesis in vitro. The overexpression results in an increased protection against dicarbonyl glycation of endothelial cell protein protecting against hyperglycemia-induced angiogenesis deficit. The formation of tube structures through hyperglycemia decreases by 32% [Ahmed 2008]; the gene for glyxalase I is located on chromosome 6, locus 6p21,3-6p21,2. Study of A419C (E111A) single nucleotide polymorphism of the glyoxalase I gene [Kalousova 2008]; wild-type and mutants (T106A, S44A, S68A, S93A, T97A, T101A) expressed and co-expressed in HEK-293 cells, co-expression of His-tagged GLO1 with the catalytic subunit of calcium, calmodulin-dependent protein kinase II and protein kinase A. GLO1 is only phosphorylated when it is co-expressed with the catalytic subunit of calcium, calmodulin-dependent protein kinase II but no phosphorylation is observed when GLO1 is co-expressed with protein kinase A. Overexpression of wild-type GLO1 suppresses tumor-necrosis factor-induced NF-kappaB-dependent reporter gene expression. Supression of the basal and tumor-necrosis factor-induced NF-kappaB activity is significantly stronger upon expression of a GLO1 mutant that is either deficient for the NO-mediated modification or phosphorylation on Thr106 [de Hemptinne 2009]; expressed in Rattus norvegicus [Inagi 2010]; GST-GLOI fusion protein is expressed in Escherichia coli BL21 (DE3)pLysS cells [Mailankot 2009]; recombinant expression in Escherichia coli strain JM103 [Holewinski 2014]
Purification in Homo sapiens: purification of endogenous and His-tagged enzyme, wild-type and mutants (T106A, S44A, S68A, S93A, T97A, T101A). The amount of purified enzyme is higher, when GLO1 (wild-type and mutants) is co-expressed with calcium,calmodulin-dependent protein kinase II, suggesting that the kinase induces the stabilization of GLO1 [de Hemptinne 2009]; from erythrocytes, purity above 90% [Santel 2008]; Ni-NTA resin column chromatography [Mailankot 2009]; recombinant enzyme from Escherichia coli strain JM103 by S-hexylglutathione affinity chromatography and gel filtration [Holewinski 2014]

References:
[vander Jagt 1989] vander Jagt, D.L. The glyoxalase system (1989), Coenzymes and cofactors, Glutathione, Chem. Biochem. Med. Aspects Pt. A (Dolphin D, Poulson R, Avromonic O, eds. ) John Wiley & Sons, New York, 3, 597-641.
[Mannervik 1982] Mannervik, B.; Aronsson, A.C.; Tibbelin, G. Glyoxalase I from human erythrocytes (1982), Methods Enzymol., 90, 535-541.
[Marmstal 1979a] Marmstal, E.; Aronsson, A.C.; Mannervik, B. Comparison of glyoxalase I purified from yeast (Saccharomyces cerevisiae) with the enzyme from mammalian sources (1979), Biochem. J., 183, 23-30.
[Aronsson 1979] Aronsson, A.C.; Tibbelin, G.; Mannervik, B. Purification of glyoxalase I from human erythrocytes by the use of affinity chromatography and separation of the three isoenzymes (1979), Anal. Biochem., 92, 390-393.
[Cameron 1997] Cameron, A.D.; Olin, B.; Ridderstrom, M.; Mannervik, B.; Jones, T.A. Crystal structure of human glyoxalase I - evidence for gene duplication and 3D domain swapping (1997), EMBO J., 16, 3395-3395.
[Ranganathan 1993] Ranganathan, S.; Walsh, E.S.; Godwin, A.K.; Tew, K.D. Cloning and characterization of human colon glyoxalase-I (1993), J. Biol. Chem., 268, 5661-5667.
[Kim 1995] Kim, N.S.; Sekine, S.; Kiuchi, N.; Kato, S. cDNA cloning and characterization of human glyoxalase I isoforms from HT-1080 cells (1995), J. Biochem., 117, 359-361.
[Allen 1993b] Allen, R.E.; Lo, T.W.C.; Thornalley, P.J. A simplified method for the purification of human red blood cell glyoxalase. I. Characteristics, immunoblotting, and inhibitor studies (1993), J. Protein Chem., 12, 111-119.
[Creighton 2001] Creighton, D.J.; Hamilton, D.S. Brief history of glyoxalase I and what we have learned about metal ion-dependent, enzyme-catalyzed isomerizations (2001), Arch. Biochem. Biophys., 387, 1-10.
[Cameron 1999] Cameron, A.D.; Ridderstrom, M.; Olin, B.; Kavarana, M.J.; Creighton, D.J.; Mannervik, B. Reaction mechanism of glyoxalase I explored by an X-ray crystallographic analysis of the human enzyme in complex with a transition state analogue (1999), Biochemistry, 38, 13480-13490.
[Davidson 2002] Davidson, S.D.; Milanesa, D.M.; Mallouh, C.; Choudhury, M.S.; Tazaki, H.; Konno, S. A possible regulatory role of glyoxalase I in cell viability of human prostate cancer (2002), Urol. Res., 30, 116-121.
[Akoachere 2005] Akoachere, M.; Iozef, R.; Rahlfs, S.; Deponte, M.; Mannervik, B.; Creighton, D.J.; Schirmer, H.; Becker, K. Characterization of the glyoxalases of the malarial parasite Plasmodium falciparum and comparison with their human counterparts (2005), Biol. Chem., 386, 41-52.
[Antognelli 2006] Antognelli, C.; Baldracchini, F.; Talesa, V.N.; Costantini, E.; Zucchi, A.; Mearini, E. Overexpression of glyoxalase system enzymes in human kidney tumor (2006), Cancer J., 12, 222-228.
[Miller 2006] Miller, A.G.; Smith, D.G.; Bhat, M.; Nagaraj, R.H. Glyoxalase I is critical for human retinal capillary pericyte survival under hyperglycemic conditions (2006), J. Biol. Chem., 281, 11864-11871.
[Ariza 2006] Ariza, A.; Vickers, T.J.; Greig, N.; Armour, K.A.; Dixon, M.J.; Eggleston, I.M.; Fairlamb, A.H.; Bond, C.S. Specificity of the trypanothione-dependent Leishmania major glyoxalase I: structure and biochemical comparison with the human enzyme (2006), Mol. Microbiol., 59, 1239-1248.
[Kuhla 2007] Kuhla, B.; Boeck, K.; Schmidt, A.; Ogunlade, V.; Arendt, T.; Muench, G.; Lueth, H.J. Age- and stage-dependent glyoxalase I expression and its activity in normal and Alzheimers disease brains (2007), Neurobiol. Aging, 28, 29-41.
[Korybalska 2006] Korybalska, K.; Wisniewska-Elnur, J.; Trominska, J.; Joerres, A.; Breborowicz, A.; Witowski, J. The role of the glyoxalase pathway in reducing mesothelial toxicity of glucose degradation products (2006), Perit. Dial. Int., 26, 259-265.
[Ahmed 2008] Ahmed, U.; Dobler, D.; Larkin, S.J.; Rabbani, N.; Thornalley, P.J. Reversal of hyperglycemia-induced angiogenesis deficit of human endothelial cells by overexpression of glyoxalase 1 in vitro (2008), Ann. N. Y. Acad. Sci., 1126, 262-264.
[Kalousova 2008] Kalousova, M.; Germanova, A.; Jachymova, M.; Mestek, O.; Tesar, V.; Zima, T. A419C (E111A) polymorphism of the glyoxalase I gene and vascular complications in chronic hemodialysis patients (2008), Ann. N. Y. Acad. Sci., 1126, 268-271.
[Takasawa 2008] Takasawa, R.; Takahashi, S.; Saeki, K.; Sunaga, S.; Yoshimori, A.; Tanuma, S. Structure-activity relationship of human GLO I inhibitory natural flavonoids and their growth inhibitory effects (2008), Bioorg. Med. Chem., 16, 3969-3975.
[Sukdeo 2008] Sukdeo, N.; Honek, J.F. Microbial glyoxalase enzymes: metalloenzymes controlling cellular levels of methylglyoxal (2008), Drug Metabol. Drug Interact., 23, 29-50.
[de Hemptinne 2009] de Hemptinne, V.; Rondas, D.; Toepoel, M.; Vancompernolle, K. Phosphorylation on Thr-106 and NO-modification of glyoxalase I suppress the TNF-induced transcriptional activity of NF-kappaB (2009), Mol. Cell. Biochem., 325, 169-178.
[Santel 2008] Santel, T.; Pflug, G.; Hemdan, N.Y.; Schaefer, A.; Hollenbach, M.; Buchold, M.; Hintersdorf, A.; Lindner, I.; Otto, A.; Bigl, M.; Oerlecke, I.; Hutschenreuter, A.; Sack, U.; Huse, K.; Groth, M.; Birkemeyer, C.; Schellenberger, W.; Gebhardt, R.; Platzer, M.; Weiss, T.; Vijayalakshmi, M.A.; Krueger, M. Curcumin inhibits glyoxalase 1: a possible link to its anti-inflammatory and anti-tumor activity (2008), PLoS ONE, 3, e3508.
[Inagi 2010] Inagi, R.; Kumagai, T.; Fujita, T.; Nangaku, M. The role of glyoxalase system in renal hypoxia (2010), Adv. Exp. Med. Biol., 662, 49-55.
[Mailankot 2009] Mailankot, M.; Padmanabha, S.; Pasupuleti, N.; Major, D.; Howell, S.; Nagaraj, R.H. Glyoxalase I activity and immunoreactivity in the aging human lens (2009), Biogerontology, 10, 711-720.
[Liu 2010] Liu, M.; Yuan, M.; Luo, M.; Bu, X.; Luo, H.B.; Hu, X. Binding of curcumin with glyoxalase I: Molecular docking, molecular dynamics simulations, and kinetics analysis (2010), Biophys. Chem., 147, 28-34.
[Louie 2010] Louie, B.; Rajamahanty, S.; Pyo, P.; Choudhury, M.; Konno, S. Mode of cytotoxic action of nephrotoxic agents: oxidative stress and glutathione-dependent enzyme (2010), BJU Int., 105, 264-268.
[Antognelli 2009] Antognelli, C.; Del Buono, C.; Ludovini, V.; Gori, S.; Talesa, V.N.; Crino, L.; Barberini, F.; Rulli, A. CYP17, GSTP1, PON1 and GLO1 gene polymorphisms as risk factors for breast cancer: an Italian case-control study (2009), BMC Cancer, 9, 115.
[Germanova 2009] Germanova, A.; Germanova, A.; Tesarova, P.; Jachymova, M.; Zvara, K.; Zima, T.; Kalousova, M. Glyoxalase I Glu111Ala polymorphism in patients with breast cancer (2009), Cancer Invest., 27, 655-660.
[Takeuchi 2010] Takeuchi, M.; Kimura, S.; Kuroda, J.; Ashihara, E.; Kawatani, M.; Osada, H.; Umezawa, K.; Yasui, E.; Imoto, M.; Tsuruo, T.; Yokota, A.; Tanaka, R.; Nagao, R.; Nakahata, T.; Fujiyama, Y.; Maekawa, T. Glyoxalase-I is a novel target against Bcr-Abl+ leukemic cells acquiring stem-like characteristics in a hypoxic environment (2010), Cell Death Differ., 17, 1211-1220.
[Davies 2009] Davies, G.F.; Juurlink, B.H.; Harkness, T.A. Troglitazone reverses the multiple drug resistance phenotype in cancer cells (2009), Drug Des. Devel. Ther., 3, 79-88.
[More 2009] More, S.S.; Vince, R. Inhibition of glyoxalase I: the first low-nanomolar tight-binding inhibitors (2009), J. Med. Chem., 52, 4650-4656.
[Helgager 2010] Helgager, J.; Li, J.; Lubensky, I.A.; Lonser, R.; Zhuang, Z. Troglitazone reduces glyoxalase I protein expression in glioma and potentiates the effects of chemotherapeutic agents (2010), J. Oncol., 2010, 373491.
[Bair 2010] Bair, W.B.; Cabello, C.M.; Uchida, K.; Bause, A.S.; Wondrak, G.T. GLO1 overexpression in human malignant melanoma (2010), Melanoma Res., 20, 85-96.
[Karg 2009] Karg, E.; Papp, F.; Tassi, N.; Janaky, T.; Wittmann, G.; Turi, S. Enhanced methylglyoxal formation in the erythrocytes of hemodialyzed patients (2009), Metab. Clin. Exp., 58, 976-982.
[Thornalley 2010] Thornalley, P.J.; Waris, S.; Fleming, T.; Santarius, T.; Larkin, S.J.; Winklhofer-Roob, B.M.; Stratton, M.R.; Rabbani, N. Imidazopurinones are markers of physiological genomic damage linked to DNA instability and glyoxalase 1-associated tumour multidrug resistance (2010), Nucleic Acids Res., 38, 5432-5442.
[Birkenmeier 2010] Birkenmeier, G.; Stegemann, C.; Hoffmann, R.; Guenther, R.; Huse, K.; Birkemeyer, C. Posttranslational modification of human glyoxalase 1 indicates redox-dependent regulation (2010), PLoS ONE, 5, e10399.
[Thornalley 2009] Thornalley, P.J.; Rabbani, N. Highlights and hotspots of protein glycation in end-stage renal disease (2009), Semin. Dial., 22, 400-404.
[Liu 2011] Liu, M.; Yuan, M.; Li, Z.; Cheng, Y.K.; Luo, H.B.; Hu, X. Structural investigation into the inhibitory mechanisms of indomethacin and its analogues towards human glyoxalase I (2011), Bioorg. Med. Chem. Lett., 21, 4243-4247.
[Takasawa 2011] Takasawa, R.; Tao, A.; Saeki, K.; Shionozaki, N.; Tanaka, R.; Uchiro, H.; Takahashi, S.; Yoshimori, A.; Tanuma, S. Discovery of a new type inhibitor of human glyoxalase I by myricetin-based 4-point pharmacophore (2011), Bioorg. Med. Chem. Lett., 21, 4337-4342.
[Yuan 2011] Yuan, M.; Luo, M.; Song, Y.; Xu, Q.; Wang, X.; Cao, Y.; Bu, X.; Ren, Y.; Hu, X. Identification of curcumin derivatives as human glyoxalase I inhibitors: A combination of biological evaluation, molecular docking, 3D-QSAR and molecular dynamics simulation studies (2011), Bioorg. Med. Chem., 19, 1189-1196.
[Hanssen 2014] Hanssen, N.M.; Stehouwer, C.D.; Schalkwijk, C.G. Methylglyoxal and glyoxalase I in atherosclerosis (2014), Biochem. Soc. Trans., 42, 443-449.
[Deponte 2014] Deponte, M. Glyoxalase diversity in parasitic protists (2014), Biochem. Soc. Trans., 42, 473-478.
[Honek 2014] Honek, J.F. Bacterial glyoxalase I enzymes: structural and biochemical investigations (2014), Biochem. Soc. Trans., 42, 479-484.
[Wortmann 2014] Wortmann, M.; Peters, A.S.; Hakimi, M.; Boeckler, D.; Dihlmann, S. Glyoxalase I (Glo1) and its metabolites in vascular disease (2014), Biochem. Soc. Trans., 42, 528-533.
[Chiba 2012] Chiba, T.; Ohwada, J.; Sakamoto, H.; Kobayashi, T.; Fukami, T.A.; Irie, M.; Miura, T.; Ohara, K.; Koyano, H. Design and evaluation of azaindole-substituted N-hydroxypyridones as glyoxalase I inhibitors (2012), Bioorg. Med. Chem. Lett., 22, 7486-7489.
[Holewinski 2014] Holewinski, R.J.; Creighton, D.J. Inhibition by active site directed covalent modification of human glyoxalase I (2014), Bioorg. Med. Chem., 22, 3301-3308.